# GDP-4-acetamido-4,6-dideoxy-alpha-D-mannose
KEGG compound C20672
Also called: GDP-N-acetyl-alpha-D-perosamine

## Properties
  Formula: C18H28N6O15P2
  Exact mass: 630.1088
  Mol weight: 630.39

## Reactions
  Acetyl-CoA + GDP-4-amino-4,6-dideoxy-alpha-D-mannose <=> CoA + GDP-4-acetamido-4,6-dideoxy-alpha-D-mannose (R10514, EC 2.3.1.227)

## Pathways
  O-Antigen nucleotide sugar biosynthesis (map00541)
  Metabolic pathways (map01100)
  Biosynthesis of nucleotide sugars (map01250)

## Modules
  GDP-D-Rha4NAc biosynthesis, GDP-Man => GDP-D-Rha4N => GDP-D-Rha4NAc (M01020)

## Classification
  Nucleotide sugars [br08020.html] > Monosaccharides vs nucleotides

## Cross-references
  PubChem: 172232392
  PDB-CCD: JB3[PDBj]
